SynGO synapse annotation of GRIK5
GO-CAM causal activity model. Organism: Homo sapiens.
Rationale: KA2 (kainate) receptor. rule: NAS_MFCC-BP rationale: Protein has ligand-gated ion channel receptor activity and is localized in the presynaptic membrane (shown with high-resolution technique). The inference to term ligand-gated ion channel activity involved in regulation of presynaptic membrane potential (GO:0099507) is trivial and non-controversial. Pinf_CC: [Q61626] SyNGO ID 1121 (PMID:12954862, EM). Experimental description: For these experiments, the GluK4 plasmid from the Heinemann laboratory was subcloned into the pCIneo vector (Promega Corporation, Madison, WI, USA) for use in mammalian cells. 29/6/2018 Pim - I have selected 'human' as the species of the expressed protein. The leader of the lab that contributed the cDNA (Heinemann SF) passed away several years ago.

Annotated activities:
1. ligand-gated monoatomic ion channel activity involved in regulation of presynaptic membrane potential, enabled by GRIK5 [author statement without traceable support, cell-based assay, over expression analysis, patch-clamp recording: PMID 20026616]

Gene products: GRIK5